ModelSEED biochemistry: compounds

beta-D-rhamnofuranose (cpd47717): formula C6H12O5, charge 0, mass 164.158; SMILES C[C@@H](O)[C@H]1O[C@@H](O)[C@@H](O)[C@H]1O; InChIKey AFNUZVCFKQUDBJ-VFUOTHLCSA-N; MetaCyc CPD-25023
victorin C (cpd47718): formula C31H45Cl3N6O13, charge 0, mass 816.088; SMILES CC(C[C@H](NC(=O)C(O)O)C(=O)N[C@H](C(=O)N[C@@H]1C(=O)N/C(=C/Cl)C(=O)N[C@H](C(=O)[O-])CC2=C(CC(O)C2=O)O[C@H]1C(C)C)[C@H](O)CCC[NH3+])C(Cl)Cl; InChIKey LMRCOCQPONDBMR-NLTLFHTOSA-N; MetaCyc CPD-23421
isoalloxazine (cpd47720): formula C10H5N4O2, charge -1, mass 214.183; SMILES O=c1[n-]c2nc3ccccc3nc2c(=O)[nH]1; InChIKey HAUGRYOERYOXHX-UHFFFAOYSA-M; synonyms benzo[g]pteridine-2,4(3H,10H)-dione; MetaCyc CPD-23399
ochratoxin C (cpd47721): formula C22H22ClNO6, charge 0, mass 431.872; SMILES CCOC(=O)[C@H](Cc1ccccc1)NC(=O)c1cc(Cl)c2c(c1O)C(=O)O[C@H](C)C2; InChIKey BPZZWRPHVVDAPT-PXAZEXFGSA-N; synonyms ethyl N-[(3R)-5-chloro-8-hydroxy-3-methyl-1-oxo-3,4-dihydro-1H-2-benzopyran-7-carbonyl]-L-phenylalaninate; MetaCyc CPD-22716
13-oxoverruculogen (cpd47723): formula C27H31N3O7, charge 0, mass 509.558; SMILES COc1ccc2c3c4n(c2c1)[C@@H](C=C(C)C)OOC(C)(C)C[C@@H]4N1C(=O)[C@@H]2CCCN2C(=O)[C@]1(O)C3=O; InChIKey UZFGSEBLPZQQGI-WUBMGLGTSA-N; MetaCyc CPD-22990
10-phenyldecanoate (cpd47724): formula C16H23O2, charge -1, mass 247.356; SMILES O=C([O-])CCCCCCCCCc1ccccc1; InChIKey IISIYJPTBDSIFM-UHFFFAOYSA-M; MetaCyc CPD-22509; reaction: ATP + CoA + 10-phenyldecanoate <=> PPi + AMP + 8-phenyldecanoyl-CoA (rxn57600)
zealexin A4 (cpd47726): formula C15H19O3, charge -1, mass 247.313; SMILES CC1(C)CCC=C([C@@H]2CC=C(C(=O)[O-])CC2)C1=O; InChIKey BJGOJWHZMWETSG-SNVBAGLBSA-M; MetaCyc CPD-21541; reaction: Acceptor + -4-(6-hydroxy-5,5-dimethylcyclohex-1-en-1-yl)cyclohex-1-ene-1-carboxylic acid <=> Donor-H2 + zealexin A4 (rxn60016)
(R)-6-O-methylnorlaudanosoline (cpd47727): formula C17H20NO4, charge 1, mass 302.349; SMILES COc1cc2c(cc1O)[C@@H](Cc1ccc(O)c(O)c1)[NH2+]CC2; InChIKey RHMGJTZOFARRHB-CYBMUJFWSA-O; MetaCyc CPD-21766
1,2-dihydroxypropane-1,2,3-tricarboxylate (cpd47728): formula C6H5O8, charge -3, mass 205.101; SMILES O=C([O-])CC(O)(C(=O)[O-])C(O)C(=O)[O-]; InChIKey ZMJBYMUCKBYSCP-UHFFFAOYSA-K; MetaCyc CPD-22852; reaction: H2O + Oxaloacetate + glycolyl-CoA <=> CoA + H+ + 1,2-dihydroxypropane-1,2,3-tricarboxylate (rxn57321)
p-nitrophenyl alpha-glucoside 6-phosphate (cpd47731): formula C12H14NO11P, charge -2, mass 379.216; SMILES O=[N+]([O-])c1ccc(O[C@H]2O[C@H](COP(=O)([O-])[O-])[C@@H](O)[C@H](O)[C@H]2O)cc1; InChIKey ULWWOIRVCLMNOB-ZIQFBCGOSA-L; MetaCyc CPD-22697
3-hydroxybenzoyl-beta-D-glucose (cpd47732): formula C13H16O8, charge 0, mass 300.265; SMILES O=C(O[C@@H]1O[C@H](CO)[C@@H](O)[C@H](O)[C@H]1O)c1cccc(O)c1; InChIKey PCQXEPONZOMDLQ-HMUNZLOLSA-N; MetaCyc CPD-21670
ethyl 3-indoleacetate (cpd47733): formula C12H13NO2, charge 0, mass 203.24; SMILES CCOC(=O)Cc1c[nH]c2ccccc12; InChIKey HUDBDWIQSIGUDI-UHFFFAOYSA-N; synonyms ethyl 2-(1H-indol-3-yl)acetate; MetaCyc CPD-25828
3-methoxysalicylate (cpd47736): formula C8H7O4, charge -1, mass 167.141; SMILES COc1cccc(C(=O)[O-])c1O; InChIKey AUZQQIPZESHNMG-UHFFFAOYSA-M; synonyms 2-hydroxy-3-methoxybenzoate; 2-hydroxy-3-methoxybenzoic acid; 3-methoxysalicylic acid; o-vanillate; o-vanillic acid; MetaCyc CPD-23271
3-formamidolsalicylate (cpd47738): formula C8H6NO4, charge -1, mass 180.14; SMILES O=CNc1cccc(C(=O)[O-])c1O; InChIKey JKZOPKFAVINWRO-UHFFFAOYSA-M; MetaCyc CPD-25685
(2E)-3-methyl-5-[(1S,4R,5R)-1,2,3,4,5-pentamethylcyclopent-2-en-1-yl]pent-2-en-1-ol (cpd47739): formula C16H28O, charge 0, mass 236.397; SMILES CC1=C(C)[C@@](C)(CC/C(C)=C/CO)[C@H](C)[C@H]1C; InChIKey JTSQCFSGXBVYNF-WBUYXRLSSA-N; MetaCyc CPD-22336
alpha-D-tagatopyranose (cpd47740): formula C6H12O6, charge 0, mass 180.157; SMILES OC[C@]1(O)OC[C@@H](O)[C@H](O)[C@@H]1O; InChIKey LKDRXBCSQODPBY-VANKVMQKSA-N; MetaCyc CPD-24930
beta-D-tagatopyranose (cpd47741): formula C6H12O6, charge 0, mass 180.157; SMILES OC[C@@]1(O)OC[C@@H](O)[C@H](O)[C@@H]1O; InChIKey LKDRXBCSQODPBY-DPYQTVNSSA-N; MetaCyc CPD-24931; reaction: beta-D-tagatopyranose <=> D-Tagatose (rxn59987)
2,6,8-trihydroxy-7-methylnaphthalene-1,4-dione (cpd47742): formula C11H7O5, charge -1, mass 220.181; SMILES Cc1c(O)cc2c(c1O)C(=O)C(=O)[CH-]C2=O; InChIKey VPDFWKJFMRFIGY-UHFFFAOYSA-N; MetaCyc CPD-21942; reaction: H2O + salinisporamycin A <=> H+ + 2,6,8-trihydroxy-7-methylnaphthalene-1,4-dione + saliniketal A (rxn60222)
beta-L-tagatopyranose (cpd47743): formula C6H12O6, charge 0, mass 180.157; SMILES OC[C@]1(O)OC[C@H](O)[C@@H](O)[C@H]1O; InChIKey LKDRXBCSQODPBY-KCDKBNATSA-N; MetaCyc CPD-24956
N-(13-{[10,16-bis(naphthalen-2-yl)-13-trifluoromethanesulfonamido-12,14-dioxa-13lambda5-phosphapentacyclo[13.8.0.02,11.03,8.018,23]tricosa-1(23),2,4,6,8,10,16,19,21-nonaen-13-ylidene]amino}-10,16-bis(naphthalen-2-yl)-12,14-dioxa-13lambda5-phosphapentacyclo[13.8.0.02,11.03,8.018,23]tricosa-1(23),2,4,6,8,10,16,19,21-nonaen-13-ylidene)-1,1,1-trifluoromethanesulfonamide (cpd47744): formula C82H52F6N3O8P2S2, charge -1, mass 1448.394; SMILES O=S(=O)(N=P1(N=P2([N-]S(=O)(=O)C(F)(F)F)Oc3c(-c4ccc5ccccc5c4)cc4ccccc4c3C3=C4C=CC=CC4C=C(c4ccc5ccccc5c4)C3O2)Oc2c(-c3ccc4ccccc4c3)cc3ccccc3c2C2=C3C=CC=CC3C=C(c3ccc4ccccc4c3)C2O1)C(F)(F)F; InChIKey JXNPWZYJWLHHFU-UHFFFAOYSA-N; synonyms richard B; MetaCyc CPD-21843
alpha-L-tagatopyranose (cpd47745): formula C6H12O6, charge 0, mass 180.157; SMILES OC[C@@]1(O)OC[C@H](O)[C@@H](O)[C@H]1O; InChIKey LKDRXBCSQODPBY-SLPGGIOYSA-N; MetaCyc CPD-24955
antimycin A8b (cpd47746): formula C27H38N2O9, charge 0, mass 534.605; SMILES CC(C)CC[C@H]1C(=O)O[C@H](C)[C@H](NC(=O)c2cccc(NC=O)c2O)C(=O)O[C@@H](C)[C@@H]1OC(=O)CC(C)C; InChIKey HLEQYMYKLIYQRC-GFRRLMGDSA-N; MetaCyc CPD-25662
antimycin A20 (cpd47747): formula C25H34N2O9, charge 0, mass 506.552; SMILES CCCCCC[C@H]1C(=O)O[C@H](C)[C@H](NC(=O)c2cccc(NC=O)c2O)C(=O)O[C@@H](C)[C@@H]1OC(C)=O; InChIKey JFLKVAOGXZTMRU-MGYRQHPQSA-N; MetaCyc CPD-25675
antimycin A7a (cpd47748): formula C26H36N2O9, charge 0, mass 520.578; SMILES CC(C)CC[C@H]1C(=O)O[C@H](C)[C@H](NC(=O)c2cccc(NC=O)c2O)C(=O)O[C@@H](C)[C@@H]1OC(=O)C(C)C; InChIKey ZFUIXKUZSFLVKA-GNEWFCMESA-N; MetaCyc CPD-25659; reaction: Isobutyryl-CoA + urauchimycin B <=> CoA + antimycin A7a (rxn59270)
benzamidoxime (cpd47749): MetaCyc CPD0-2711
antimycin A17 (cpd47750): formula C27H38N2O9, charge 0, mass 534.605; SMILES CCCCC[C@H]1C(=O)O[C@H](C)[C@H](NC(=O)c2cccc(NC=O)c2O)C(=O)O[C@@H](C)[C@@H]1OC(=O)[C@@H](C)CC; InChIKey CRIAYTZRPXXKCY-ZMAMPDHFSA-N; MetaCyc CPD-25672
(+)-costunolide (12,6beta) (cpd47751): formula C15H20O2, charge 0, mass 232.322; SMILES C=C1C(=O)O[C@H]2/C=C(\C)CC/C=C(\C)CC[C@@H]12; InChIKey HRYLQFBHBWLLLL-NNHLIDDTSA-N; MetaCyc CPD-21664
dehydrocheilanthifoline (cpd47752): formula C19H16NO4, charge 1, mass 322.34; SMILES COc1cc2c(cc1O)-c1cc3ccc4c(c3c[n+]1CC2)OCO4; InChIKey BNXZOIDSAUKXGW-UHFFFAOYSA-O; MetaCyc CPD-21763; reaction: 2 O2 + H+ + (S)-Cheilanthifoline => 2 H2O2 + dehydrocheilanthifoline (rxn60099)
antimycin A5b (cpd47753): formula C24H32N2O9, charge 0, mass 492.525; SMILES CC[C@H]1C(=O)O[C@H](C)[C@H](NC(=O)c2cccc(NC=O)c2O)C(=O)O[C@@H](C)[C@@H]1OC(=O)CC(C)C; InChIKey UYYBNWFGENCEMV-PLCCHYODSA-N; MetaCyc CPD-25656
antimycin A14 (cpd47754): formula C29H42N2O9, charge 0, mass 562.659; SMILES CCCC(C)CC(=O)O[C@H]1[C@H](C)OC(=O)[C@@H](NC(=O)c2cccc(NC=O)c2O)[C@@H](C)OC(=O)[C@@H]1CCC(C)C; InChIKey VTMILIGIOAKPON-VTJCBYAASA-N; MetaCyc CPD-25669
antimycin A4a (cpd47755): formula C25H34N2O9, charge 0, mass 506.552; SMILES CCCC[C@H]1C(=O)O[C@H](C)[C@H](NC(=O)c2cccc(NC=O)c2O)C(=O)O[C@@H](C)[C@@H]1OC(=O)C(C)C; InChIKey LJLBEVFUKYLRNR-UHRLKCEPSA-N; MetaCyc CPD-25653
antimycin A11 (cpd47756): formula C27H38N2O9, charge 0, mass 534.605; SMILES CCCC[C@H]1C(=O)O[C@H](C)[C@H](NC(=O)c2cccc(NC=O)c2O)C(=O)O[C@@H](C)[C@@H]1OC(=O)CCC(C)C; InChIKey NYXCKHTXGGQENJ-GFRRLMGDSA-N; MetaCyc CPD-25666
obafluoridin (cpd47757): MetaCyc CPD0-2689
antimycin A2b (cpd47758): formula C27H38N2O9, charge 0, mass 534.605; SMILES CCCCCC[C@H]1C(=O)O[C@H](C)[C@H](NC(=O)c2cccc(NC=O)c2O)C(=O)O[C@@H](C)[C@@H]1OC(=O)CCC; InChIKey LYDAGTPXPZARPR-GFRRLMGDSA-N; MetaCyc CPD-25650
antimycin A9 (cpd47759): formula C29H34N2O9, charge 0, mass 554.596; SMILES CCCC[C@H]1C(=O)O[C@H](C)[C@H](NC(=O)c2cccc(NC=O)c2O)C(=O)O[C@@H](C)[C@@H]1OC(=O)Cc1ccccc1; InChIKey NAEDADOYRYAJDM-IEWGJKFXSA-N; MetaCyc CPD-25663
hydropyrene (cpd47760): formula C20H32, charge 0, mass 272.473; SMILES C=C1C[C@@]2(C)CCC[C@@]3(C)CCC4[C@@H](C1CC[C@H]4C)C32; InChIKey SRSMHCPRTXUJJM-XSIWCIQTSA-N; synonyms (1R,3aR,3a1S,5aR,5a1R,8aS,10aS)-1,5a,8a-trimethyl-4-methylidenehexadecahydropyrene; MetaCyc CPD-21658; reaction: Geranylgeranyl diphosphate <=> PPi + hydropyrene (rxn60603)
USF-19A (cpd47761): formula C22H28N2O9, charge 0, mass 464.471; SMILES CC(C)C(=O)O[C@H]1[C@H](C)OC(=O)[C@@H](NC(=O)c2cccc(NC=O)c2O)[C@@H](C)OC(=O)[C@@H]1C; InChIKey WJILAMJSXMNDKI-YEWWMAIHSA-N; MetaCyc CPD-25676
(3S,4S)-4-amino-3-hydroxydodecanoate (cpd47762): formula C12H25NO3, charge 0, mass 231.334; SMILES CCCCCCCC[C@H]([NH3+])[C@@H](O)CC(=O)[O-]; InChIKey HEQCNSONTUMANF-QWRGUYRKSA-N; MetaCyc CPD-25985
antimycin A7b (cpd47763): formula C26H36N2O9, charge 0, mass 520.578; SMILES CCCC(=O)O[C@H]1[C@H](C)OC(=O)[C@@H](NC(=O)c2cccc(NC=O)c2O)[C@@H](C)OC(=O)[C@@H]1CCC(C)C; InChIKey KZVGUKWFPHOOQA-PDPGNHKXSA-N; MetaCyc CPD-25660
antimycin A18 (cpd47764): formula C23H30N2O9, charge 0, mass 478.498; SMILES CCCC[C@H]1C(=O)O[C@H](C)[C@H](NC(=O)c2cccc(NC=O)c2O)C(=O)O[C@@H](C)[C@@H]1OC(C)=O; InChIKey WICUSLJLUBAVJT-ZLFHITIASA-N; MetaCyc CPD-25673
antimycin A6a (cpd47765): formula C23H30N2O9, charge 0, mass 478.498; SMILES CC[C@H]1C(=O)O[C@H](C)[C@H](NC(=O)c2cccc(NC=O)c2O)C(=O)O[C@@H](C)[C@@H]1OC(=O)C(C)C; InChIKey PXBKZBZWFCFZDD-GEWQEOBGSA-N; MetaCyc CPD-25657
antimycin A15 (cpd47766): formula C29H42N2O9, charge 0, mass 562.659; SMILES CCCCCC[C@H]1C(=O)O[C@H](C)[C@H](NC(=O)c2cccc(NC=O)c2O)C(=O)O[C@@H](C)[C@@H]1OC(=O)CCC(C)C; InChIKey JRUNAPYTQMZOTG-PZWIKUPZSA-N; MetaCyc CPD-25670
antimycin A4b (cpd47768): formula C25H34N2O9, charge 0, mass 506.552; SMILES CCCC[C@H]1C(=O)O[C@H](C)[C@H](NC(=O)c2cccc(NC=O)c2O)C(=O)O[C@@H](C)[C@@H]1OC(=O)CCC; InChIKey GYANSQKXOLFAFP-IRSNHEQCSA-N; MetaCyc CPD-25654
3-deoxy-L-glycero-tetronate (cpd47769): formula C4H6O3, charge 0, mass 102.09; SMILES O=C1OCC[C@@H]1O; InChIKey FWIBCWKHNZBDLS-VKHMYHEASA-N; synonyms (3S)-3-hydroxyoxolan-2-one; MetaCyc CPD-25864; reaction: H2O + 3-deoxy-L-glycero-tetronate => H+ + (2R)-2,4-dihydroxybutanoate (rxn59143)
antimycin A12 (cpd47770): formula C28H40N2O9, charge 0, mass 548.632; SMILES CC(C)CCC(=O)O[C@H]1[C@H](C)OC(=O)[C@@H](NC(=O)c2cccc(NC=O)c2O)[C@@H](C)OC(=O)[C@@H]1CCC(C)C; InChIKey WYUGOGXYPNANHL-SBOOETFBSA-N; MetaCyc CPD-25667
antimycin A3a (cpd47771): formula C26H36N2O9, charge 0, mass 520.578; SMILES CCCC[C@H]1C(=O)O[C@H](C)[C@H](NC(=O)c2cccc(NC=O)c2O)C(=O)O[C@@H](C)[C@@H]1OC(=O)[C@@H](C)CC; InChIKey RJSDTWRLWCTTTR-AJFXPNBASA-N; MetaCyc CPD-25651
elemol (cpd47772): formula C15H26O, charge 0, mass 222.37; SMILES C=C[C@]1(C)CC[C@@H](C(C)(C)O)C[C@H]1C(=C)C; InChIKey GFJIQNADMLPFOW-VNHYZAJKSA-N; synonyms 2-[(1R,3S,4S)-4-methyl-3-(prop-1-en-2-yl)-4-vinylcyclohexyl]propan-2-ol; MetaCyc CPD-22155; reaction: elemol => (-)-hedycaryol (rxn59564)
antimycin A10a (cpd47773): formula C29H42N2O9, charge 0, mass 562.659; SMILES CCC(C)CCC[C@H]1C(=O)O[C@H](C)[C@H](NC(=O)c2cccc(NC=O)c2O)C(=O)O[C@@H](C)[C@@H]1OC(=O)[C@@H](C)CC; InChIKey QYJNUSICZJHTEF-HROUBHCCSA-N; MetaCyc CPD-25664
antimycin A1a (cpd47774): formula C28H40N2O9, charge 0, mass 548.632; SMILES CCCCCC[C@H]1C(=O)O[C@H](C)[C@H](NC(=O)c2cccc(NC=O)c2O)C(=O)O[C@@H](C)[C@@H]1OC(=O)[C@@H](C)CC; InChIKey UPHOMQADKXDOFD-UKHQZXFMSA-N; MetaCyc CPD-25648
ADP-D-glycero-alpha-D-altro-heptose (cpd47775): formula C17H25N5O16P2, charge -2, mass 617.356; SMILES Nc1ncnc2c1ncn2[C@@H]1O[C@H](COP(=O)([O-])OP(=O)([O-])O[C@H]2O[C@H]([C@H](O)CO)[C@@H](O)[C@@H](O)[C@@H]2O)[C@@H](O)[C@H]1O; InChIKey KMSFWBYFWSKGGR-HCWKHVHDSA-L; MetaCyc CPD-25603